Reaction catalysed:
- 3-dehydroquinate = 3-dehydroshikimate + H2O
Rhea reactions: 3-dehydroquinate = 3-dehydroshikimate + H2O (RHEA:21096)
Cofactors recorded on its proteins: Zn(2+) (61)
Pathways recorded on its proteins:
- Metabolic intermediate biosynthesis; chorismate biosynthesis; chorismate from D-erythrose 4-phosphate and phosphoenolpyruvate (828)
- Aromatic compound metabolism; 3,4-dihydroxybenzoate biosynthesis; 3,4-dihydroxybenzoate from 3-dehydroquinate (37)

Swiss-Prot proteins (617 in 573 organisms):
- Acaryochloris marina (strain MBIC 11017): aroQ (B0CEJ4)
- Acidovorax ebreus (strain TPSY) (Diaphorobacter sp. (strain TPSY)): aroQ (B9MAV8)
- Acidovorax sp. (strain JS42): aroQ (A1W6C8)
- Acinetobacter baumannii (strain AB0057): aroQ (B7I9Y9)
- Acinetobacter baumannii (strain AB307-0294): aroQ (B7H1C7)
- Acinetobacter baumannii (strain ACICU): aroQ (B2I3H4)
- Acinetobacter baumannii (strain ATCC 17978 / DSM 105126 / CIP 53.77 / LMG 1025 / NCDC KC755 / 5377): aroQ (A3M692)
- Acinetobacter baumannii (strain AYE): aroQ (B0V732)
- Acinetobacter baumannii (strain SDF): aroQ (B0VR94)
- Acinetobacter baylyi (strain ATCC 33305 / BD413 / ADP1): quiB (Q59087), aroQ (Q6FBI3)
- Actinobacillus pleuropneumoniae (Haemophilus pleuropneumoniae): aroQ (P43877)
- Actinobacillus pleuropneumoniae serotype 3 (strain JL03): aroQ (B0BTE1)
- Actinobacillus pleuropneumoniae serotype 5b (strain L20): aroQ (A3N3F8)
- Actinobacillus pleuropneumoniae serotype 7 (strain AP76): aroQ (B3GZB8)
- Aeromonas hydrophila subsp. hydrophila (strain ATCC 7966 / DSM 30187 / BCRC 13018 / CCUG 14551 / JCM 1027 / KCTC 2358 / NCIMB 9240 / NCTC 8049): aroQ (A0KNI3)
- Aeromonas salmonicida (strain A449): aroQ (A4SJM5)
- Aeropyrum pernix (strain ATCC 700893 / DSM 11879 / JCM 9820 / NBRC 100138 / K1): aroD (Q9YEK1)
- Afipia carboxidovorans (strain ATCC 49405 / DSM 1227 / KCTC 32145 / OM5) (Oligotropha carboxidovorans): aroQ (B6JHG1)
- Agrobacterium fabrum (strain C58 / ATCC 33970) (Agrobacterium tumefaciens (strain C58)): aroQ1 (Q8UFR5), aroQ2 (Q8U7B8)
- Ajellomyces capsulatus (strain G186AR / H82 / ATCC MYA-2454 / RMSCC 2432) (Darling's disease fungus) (Histoplasma capsulatum): HCBG_03893 (C0NL63)
- Ajellomyces capsulatus (strain H143) (Darling's disease fungus) (Histoplasma capsulatum): HCDG_03716 (C6HCG7)
- Ajellomyces dermatitidis (strain ER-3 / ATCC MYA-2586) (Blastomyces dermatitidis): BDCG_01028 (C5G8R4)
- Albidiferax ferrireducens (strain ATCC BAA-621 / DSM 15236 / T118) (Rhodoferax ferrireducens): aroD (Q21VV5)
- Aliarcobacter butzleri (strain RM4018) (Arcobacter butzleri): aroQ (A8ES39)
- Aliivibrio fischeri (strain MJ11) (Vibrio fischeri): aroQ (B5FC62)
- Aliivibrio salmonicida (strain LFI1238) (Vibrio salmonicida (strain LFI1238)): aroQ (B6ENA0)
- Alkalilimnicola ehrlichii (strain ATCC BAA-1101 / DSM 17681 / MLHE-1): aroQ (Q0ACQ4)
- Alkaliphilus oremlandii (strain OhILAs) (Clostridium oremlandii (strain OhILAs)): aroD (A8MJ87)
- Amycolatopsis methanolica: aroQ (P46380)
- Anoxybacillus flavithermus (strain DSM 21510 / WK1): aroQ (B7GHE3)
- Aquifex aeolicus (strain VF5): aroD (O66440)
- Arabidopsis thaliana (Mouse-ear cress): EMB3004 (Q9SQT8)
- Archaeoglobus fulgidus (strain ATCC 49558 / DSM 4304 / JCM 9628 / NBRC 100126 / VC-16): aroD (O30011)
- Aromatoleum aromaticum (strain DSM 19018 / LMG 30748 / EbN1) (Azoarcus sp. (strain EbN1)): aroD (Q5P8W0)
- Arthroderma otae (strain ATCC MYA-4605 / CBS 113480) (Microsporum canis): MCYG_04845 (C5FQ73)
- Aspergillus clavatus (strain ATCC 1007 / CBS 513.65 / DSM 816 / NCTC 3887 / NRRL 1 / QM 1276 / 107): qutE (A1CPW7), aroM (A1CP85)
- Aspergillus fischeri (strain ATCC 1020 / DSM 3700 / CBS 544.65 / FGSC A1164 / JCM 1740 / NRRL 181 / WB 181) (Neosartorya fischeri): qutE1 (A1D2R0), qutE2 (A1D5T7), aroM (A1D244)
- Aspergillus flavus (strain ATCC 200026 / FGSC A1120 / IAM 13836 / NRRL 3357 / JCM 12722 / SRRC 167): qutE1 (B8NIM4), qutE2 (B8NXI4), aroM (B8N4Q9)
- Aspergillus fumigatus (strain ATCC MYA-4609 / CBS 101355 / FGSC A1100 / Af293) (Neosartorya fumigata): qutE1 (Q6MYX3), qutE2 (Q4WZ01), aroM (Q4WS76)
- Aspergillus fumigatus (strain CBS 144.89 / FGSC A1163 / CEA10) (Neosartorya fumigata): qutE1 (B0XQT1), qutE2 (B0XZU3), aroM (B0XRM8)
- Aspergillus nidulans (strain FGSC A4 / ATCC 38163 / CBS 112.46 / NRRL 194 / M139) (Emericella nidulans): qutE (P05147), aromA (P07547)
- Aspergillus oryzae (strain ATCC 42149 / RIB 40) (Yellow koji mold): qutE (Q2U2Z2), aroM (Q2UCP6)
- Aspergillus terreus (strain NIH 2624 / FGSC A1156): qutE1 (Q0D131), qutE2 (P0CI63), aroM (Q0D0F3)
- Azorhizobium caulinodans (strain ATCC 43989 / DSM 5975 / JCM 20966 / LMG 6465 / NBRC 14845 / NCIMB 13405 / ORS 571): aroQ (A8IBI0)
- Bacillus anthracis: aroQ (Q81M32)
- Bacillus anthracis (strain A0248): aroQ (C3P7X7)
- Bacillus anthracis (strain CDC 684 / NRRL 3495): aroQ (C3LKM7)
- Bacillus cereus (strain 03BB102): aroQ (C1ERS1)
- Bacillus cereus (strain AH187): aroQ (B7HNW2)
- Bacillus cereus (strain AH820): aroQ (B7JM50)
- Bacillus cereus (strain ATCC 10987 / NRS 248): aroQ (Q730Z4)
- Bacillus cereus (strain ATCC 14579 / DSM 31 / CCUG 7414 / JCM 2152 / NBRC 15305 / NCIMB 9373 / NCTC 2599 / NRRL B-3711): aroQ (Q818P8)
- Bacillus cereus (strain B4264): aroQ (B7HB70)
- Bacillus cereus (strain G9842): aroQ (B7IXJ0)
- Bacillus cereus (strain Q1): aroQ (B9IXJ3)
- Bacillus cereus (strain ZK / E33L): aroQ (Q634Y5)
- Bacillus cytotoxicus (strain DSM 22905 / CIP 110041 / 391-98 / NVH 391-98): aroQ (A7GSL7)
- Bacillus licheniformis (strain ATCC 14580 / DSM 13 / JCM 2505 / CCUG 7422 / NBRC 12200 / NCIMB 9375 / NCTC 10341 / NRRL NRS-1264 / Gibson 46): aroD (Q65M66), aroQ (Q65HH2)
- Bacillus mycoides (strain KBAB4) (Bacillus weihenstephanensis): aroQ (A9VGY2)
- Bacillus pumilus (strain SAFR-032): aroQ (A8FF31)
- Bacillus subtilis (strain 168): aroD (P35146), yqhS (P54517)
- Bacillus thuringiensis subsp. konkukian (strain 97-27): aroQ (Q6HDW6)
- Bacillus velezensis (strain DSM 23117 / BGSC 10A6 / LMG 26770 / FZB42) (Bacillus amyloliquefaciens subsp. plantarum): aroD (A7Z2G6)
- Bartonella bacilliformis (strain ATCC 35685 / KC583 / Herrer 020/F12,63): aroQ (A1UU72)
- Bartonella henselae (strain ATCC 49882 / DSM 28221 / CCUG 30454 / Houston 1) (Rochalimaea henselae): aroQ (Q6G523)
- Bartonella tribocorum (strain DSM 28219 / CCUG 45778 / CIP 105476 / IBS 506): aroQ (A9IM00)
- Blastomyces gilchristii (strain SLH14081) (Blastomyces dermatitidis): BDBG_02999 (C5JKE6)
- Blochmanniella floridana: aroQ (Q7VRC5)
- Blochmanniella pennsylvanica (strain BPEN): aroQ (Q493B0)
- Bordetella avium (strain 197N): aroQ (Q2KUV4)
- Bordetella bronchiseptica (strain ATCC BAA-588 / NCTC 13252 / RB50) (Alcaligenes bronchisepticus): aroQ (Q7WF89)
- Bordetella parapertussis (strain 12822 / ATCC BAA-587 / NCTC 13253): aroQ (Q7W3V9)
- Bordetella pertussis (strain Tohama I / ATCC BAA-589 / NCTC 13251): aroQ (Q7VUS7)
- Bordetella petrii (strain ATCC BAA-461 / DSM 12804 / CCUG 43448 / CIP 107267 / Se-1111R): aroQ (A9I1W8)
- Botrytis cinerea (strain B05.10) (Noble rot fungus) (Botryotinia fuckeliana): qutE (A6S694)
- Bradyrhizobium diazoefficiens (strain JCM 10833 / BCRC 13528 / IAM 13628 / NBRC 14792 / USDA 110): aroQ1 (Q89MA1), aroQ2 (Q89GF9)
- Bradyrhizobium sp. (strain BTAi1 / ATCC BAA-1182): aroQ (A5EJC6)
- Brucella abortus (strain 2308): aroQ (Q2YNP1)
- Brucella abortus (strain S19): aroQ (B2S5E0)
- Brucella abortus biovar 1 (strain 9-941): aroQ (P0C101)
- Brucella canis (strain ATCC 23365 / NCTC 10854 / RM-666): aroQ (A9MAS9)
- Brucella melitensis biotype 1 (strain ATCC 23456 / CCUG 17765 / NCTC 10094 / 16M): aroQ (Q8YGU6)
- Brucella melitensis biotype 2 (strain ATCC 23457): aroQ (C0RIP1)
- Brucella suis (strain ATCC 23445 / NCTC 10510): aroQ (B0CLN2)
- Brucella suis biovar 1 (strain 1330): aroQ (Q8G120)
- Buchnera aphidicola subsp. Acyrthosiphon pisum (strain 5A): aroQ (B8D9I2)
- Buchnera aphidicola subsp. Acyrthosiphon pisum (strain APS) (Acyrthosiphon pisum symbiotic bacterium): aroQ (P57479)
- Buchnera aphidicola subsp. Acyrthosiphon pisum (strain Tuc7): aroQ (B8D7T4)
- Buchnera aphidicola subsp. Baizongia pistaciae (strain Bp): aroQ (Q89AE0)
- Buchnera aphidicola subsp. Cinara cedri (strain Cc): aroQ (Q057I1)
- Buchnera aphidicola subsp. Schizaphis graminum (strain Sg): aroQ (Q8K9F1)
- Caldanaerobacter subterraneus subsp. tengcongensis (strain DSM 15242 / JCM 11007 / NBRC 100824 / MB4) (Thermoanaerobacter tengcongensis): aroQ (Q8RAE4)
- Caldicellulosiruptor bescii (strain ATCC BAA-1888 / DSM 6725 / KCTC 15123 / Z-1320) (Anaerocellum thermophilum): aroQ (B9MKD4)
- Caldicellulosiruptor saccharolyticus (strain ATCC 43494 / DSM 8903 / Tp8T 6331): aroQ (A4XLN1)
- Campylobacter hominis (strain ATCC BAA-381 / DSM 21671 / CCUG 45161 / LMG 19568 / NCTC 13146 / CH001A): aroQ (A7I2M4)
- Campylobacter jejuni (strain RM1221): aroQ (Q5HX97)
- Campylobacter jejuni subsp. doylei (strain ATCC BAA-1458 / RM4099 / 269.97): aroQ (A7H1F1)
- Campylobacter jejuni subsp. jejuni serotype O:2 (strain ATCC 700819 / NCTC 11168): aroQ (Q9PJ53)
- Campylobacter jejuni subsp. jejuni serotype O:23/36 (strain 81-176): aroQ (A1VXF1)
- Campylobacter jejuni subsp. jejuni serotype O:6 (strain 81116 / NCTC 11828): aroQ (A8FJM2)
- Campylobacter lari (strain RM2100 / D67 / ATCC BAA-1060): aroQ (B9KEV8)
- Candida albicans (strain SC5314 / ATCC MYA-2876) (Yeast): DQD1 (Q59Z17), ARO1 (Q5AME2)
- Candida dubliniensis (strain CD36 / ATCC MYA-646 / CBS 7987 / NCPF 3949 / NRRL Y-17841) (Yeast): DQD1 (B9WC12), ARO1 (B9WFG1)
- Candida glabrata (strain ATCC 2001 / BCRC 20586 / JCM 3761 / NBRC 0622 / NRRL Y-65 / CBS 138) (Yeast) (Nakaseomyces glabratus): ARO1 (Q6FIV4)
- Candida tropicalis (strain ATCC MYA-3404 / T1) (Yeast): DQD1 (C5M799), ARO1 (C5M1X2)
- Carboxydothermus hydrogenoformans (strain ATCC BAA-161 / DSM 6008 / Z-2901): aroQ (Q3AAZ0)
- Caulobacter sp. (strain K31): aroQ (B0SXA8)
- Caulobacter vibrioides (strain ATCC 19089 / CIP 103742 / CB 15) (Caulobacter crescentus): aroQ (Q9A744)
- Caulobacter vibrioides (strain NA1000 / CB15N) (Caulobacter crescentus): aroQ (B8GWN2)
- Cellvibrio japonicus (strain Ueda107) (Pseudomonas fluorescens subsp. cellulosa): aroQ (B3PBH2)
- Cereibacter sphaeroides (strain ATCC 17023 / DSM 158 / JCM 6121 / CCUG 31486 / LMG 2827 / NBRC 12203 / NCIMB 8253 / ATH 2.4.1.) (Rhodobacter sphaeroides): aroQ (Q3IWV4)
- Cereibacter sphaeroides (strain ATCC 17029 / ATH 2.4.9) (Rhodobacter sphaeroides): aroQ (A3PP56)
- Cereibacter sphaeroides (strain KD131 / KCTC 12085) (Rhodobacter sphaeroides): aroQ (B9KTM3)
- Chelativorans sp. (strain BNC1): aroQ (Q11HL6)
- Chlamydia muridarum (strain MoPn / Nigg): aroE (P56961)
- Chlamydia pneumoniae (Chlamydophila pneumoniae): aroE (Q9Z6M4)
- Chlamydia trachomatis serovar D (strain ATCC VR-885 / DSM 19411 / UW-3/Cx): aroE (O84375)
- Chlorobaculum tepidum (strain ATCC 49652 / DSM 12025 / NBRC 103806 / TLS) (Chlorobium tepidum): aroQ (Q8KD64)
- Chromobacterium violaceum (strain ATCC 12472 / DSM 30191 / JCM 1249 / CCUG 213 / NBRC 12614 / NCIMB 9131 / NCTC 9757 / MK): aroQ (Q7NZD5)
- Citrobacter koseri (strain ATCC BAA-895 / CDC 4225-83 / SGSC4696): aroQ (A8AQF2)
- Clavispora lusitaniae (strain ATCC 42720) (Yeast) (Candida lusitaniae): DQD1 (C4YCH0), ARO1 (C4Y9D5)
- Clostridioides difficile (strain 630) (Peptoclostridium difficile): aroD (Q186A6)
- Clostridium acetobutylicum (strain ATCC 824 / DSM 792 / JCM 1419 / IAM 19013 / LMG 5710 / NBRC 13948 / NRRL B-527 / VKM B-1787 / 2291 / W): aroQ (Q97KL8)
- Clostridium beijerinckii (strain ATCC 51743 / NCIMB 8052) (Clostridium acetobutylicum): aroQ (A6M249)
- Clostridium botulinum (strain 657 / Type Ba4): aroQ (C3KXD9)
- Clostridium botulinum (strain ATCC 19397 / Type A): aroQ (A7FUV3)
- Clostridium botulinum (strain Eklund 17B / Type B): aroD (B2TQ57)
- Clostridium botulinum (strain Hall / ATCC 3502 / NCTC 13319 / Type A): aroQ (A5I322)
- Clostridium botulinum (strain Kyoto / Type A2): aroQ (C1FPC5)
- Clostridium botulinum (strain Langeland / NCTC 10281 / Type F): aroQ (A7GEL0)
- Clostridium botulinum (strain Loch Maree / Type A3): aroQ (B1KT66)
- Clostridium botulinum (strain Okra / Type B1): aroQ (B1IMQ1)
- Clostridium kluyveri (strain ATCC 8527 / DSM 555 / NBRC 12016 / NCIMB 10680 / K1): aroD (A5N6W8)
- Clostridium kluyveri (strain NBRC 12016): aroD (B9E0D7)
- Clostridium novyi (strain NT): aroD (A0PYE7)
- Clostridium perfringens (strain 13 / Type A): aroQ (Q8XMI6)
- Clostridium perfringens (strain ATCC 13124 / DSM 756 / JCM 1290 / NCIMB 6125 / NCTC 8237 / Type A): aroQ (Q0TT93)
- Clostridium perfringens (strain SM101 / Type A): aroQ (Q0SV29)
- Coccidioides posadasii (strain C735) (Valley fever fungus): CPC735_008210 (C5PA86)
- Colwellia psychrerythraea (strain 34H / ATCC BAA-681) (Vibrio psychroerythus): aroQ (Q487R8)
- Coprinopsis cinerea (strain Okayama-7 / 130 / ATCC MYA-4618 / FGSC 9003) (Inky cap fungus) (Hormographiella aspergillata): CC1G_09809 (A8NMB4)
- Corynebacterium diphtheriae (strain ATCC 700971 / NCTC 13129 / Biotype gravis): aroQ (Q6NH05)
- Corynebacterium efficiens (strain DSM 44549 / YS-314 / AJ 12310 / JCM 11189 / NBRC 100395): aroQ1 (Q8FSF1), aroQ2 (Q8FT32)
- Corynebacterium glutamicum (strain ATCC 13032 / DSM 20300 / JCM 1318 / BCRC 11384 / CCUG 27702 / LMG 3730 / NBRC 12168 / NCIMB 10025 / NRRL B-2784 / 534): aroQ (O52377)
- Corynebacterium glutamicum (strain R): aroQ (A4QB64)
- Corynebacterium pseudotuberculosis (strain C231): aroQ (P96750)
- Coxiella burnetii (strain CbuG_Q212) (Coxiella burnetii (strain Q212)): aroD (B6J3T7)
- Coxiella burnetii (strain CbuK_Q154) (Coxiella burnetii (strain Q154)): aroD (B6J6K1)
- Coxiella burnetii (strain Dugway 5J108-111): aroD (A9KDC5)
- Coxiella burnetii (strain RSA 331 / Henzerling II): aroD (A9N909)
- Coxiella burnetii (strain RSA 493 / Nine Mile phase I): aroD (Q83A36)
- Cryptococcus deneoformans (strain B-3501A) (Cryptococcus neoformans var. neoformans serotype D): CNBB3730 (P0CM23)
- Cryptococcus deneoformans (strain JEC21 / ATCC MYA-565) (Cryptococcus neoformans var. neoformans serotype D): CNB01990 (P0CM22)
- Debaryomyces hansenii (strain ATCC 36239 / CBS 767 / BCRC 21394 / JCM 1990 / NBRC 0083 / IGC 2968) (Yeast) (Torulaspora hansenii): DQD1 (Q6BKA3)
- Dehalococcoides mccartyi (strain ATCC BAA-2100 / JCM 16839 / KCTC 5957 / BAV1): aroD (A5FRZ6)
- Dehalococcoides mccartyi (strain ATCC BAA-2266 / KCTC 15142 / 195) (Dehalococcoides ethenogenes (strain 195)): aroD (Q3Z989)
- Dehalococcoides mccartyi (strain CBDB1): aroD (Q3ZZN2)
- Deinococcus radiodurans (strain ATCC 13939 / DSM 20539 / JCM 16871 / CCUG 27074 / LMG 4051 / NBRC 15346 / NCIMB 9279 / VKM B-1422 / R1): aroQ (Q9RW91)
- Desulfitobacterium hafniense (strain DSM 10664 / DCB-2): aroQ (B8FQ77)
- Desulfitobacterium hafniense (strain Y51): aroQ (Q24UX5)
- Desulforamulus reducens (strain ATCC BAA-1160 / DSM 100696 / MI-1) (Desulfotomaculum reducens): aroQ (A4J3D2)
- Desulforudis audaxviator (strain MP104C): aroQ (B1I3B8)
- Desulfotalea psychrophila (strain LSv54 / DSM 12343): aroD (Q6AIT8)
- Dictyoglomus turgidum (strain DSM 6724 / Z-1310): aroQ (B8E0Z3)
- Dinoroseobacter shibae (strain DSM 16493 / NCIMB 14021 / DFL 12): aroQ (A8LKS9)
- Ectopseudomonas mendocina (strain ymp) (Pseudomonas mendocina): aroQ (A4XQ67)
- Edwardsiella ictaluri (strain 93-146): aroQ (C5BEW3)
- Endomicrobium trichonymphae: aroQ (B1GZJ3)
- Enterobacter sp. (strain 638): aroQ (A4WF69)
- Enterococcus faecalis (strain ATCC 700802 / V583): aroD (P36923)
- Eremothecium gossypii (strain ATCC 10895 / CBS 109.51 / FGSC 9923 / NRRL Y-1056) (Yeast) (Ashbya gossypii): ARO1 (Q74ZZ1)
- Erwinia tasmaniensis (strain DSM 17950 / CFBP 7177 / CIP 109463 / NCPPB 4357 / Et1/99): aroQ (B2VGX5)
- Escherichia coli (strain 55989 / EAEC): aroD (B7L5P5)
- Escherichia coli (strain ATCC 8739 / DSM 1576 / NBRC 3972 / NCIMB 8545 / WDCM 00012 / Crooks): aroD (B1IQ63)
- Escherichia coli (strain K12 / DH10B): aroD (B1XG01)
- Escherichia coli (strain K12 / MC4100 / BW2952): aroD (C4ZYF5)
- Escherichia coli (strain K12): aroD (P05194)
- Escherichia coli (strain SE11): aroD (B6IBD3)
- Escherichia coli (strain SMS-3-5 / SECEC): aroD (B1LE43)
- Escherichia coli (strain UTI89 / UPEC): aroD (Q1RBA3)
- Escherichia coli O127:H6 (strain E2348/69 / EPEC): aroD (B7US32)
- Escherichia coli O139:H28 (strain E24377A / ETEC): aroD (A7ZMF8)
- Escherichia coli O157:H7: aroD (Q8X5X7)
- Escherichia coli O157:H7 (strain EC4115 / EHEC): aroD (B5YPY0)
- Escherichia coli O17:K52:H18 (strain UMN026 / ExPEC): aroD (B7N529)
- Escherichia coli O1:K1 / APEC: aroD (A1ABN0)
- Escherichia coli O45:K1 (strain S88 / ExPEC): aroD (B7MAQ3)
- Escherichia coli O6:H1 (strain CFT073 / ATCC 700928 / UPEC): aroD (Q8FH42)
- Escherichia coli O6:K15:H31 (strain 536 / UPEC): aroD (Q0THD6)
- Escherichia coli O7:K1 (strain IAI39 / ExPEC): aroD (B7NTU3)
- Escherichia coli O8 (strain IAI1): aroD (B7M0P9)
- Escherichia coli O81 (strain ED1a): aroD (B7MVG9)
- Escherichia coli O9:H4 (strain HS): aroD (A8A0N9)
- Exiguobacterium sp. (strain ATCC BAA-1283 / AT1b): aroQ (C4L3G2)
- Francisella philomiragia subsp. philomiragia (strain ATCC 25017 / CCUG 19701 / FSC 153 / O#319-036): aroQ (B0TZ52)
- Francisella tularensis subsp. holarctica (strain FTNF002-00 / FTA): aroQ (A7NDV1)
- Francisella tularensis subsp. holarctica (strain LVS): aroQ (Q2A220)
- Francisella tularensis subsp. holarctica (strain OSU18): aroQ (Q0BKP9)
- Francisella tularensis subsp. mediasiatica (strain FSC147): aroQ (B2SDP9)
- Francisella tularensis subsp. novicida (strain ATCC 15482 / CCUG 33449 / U112): aroQ (A0Q5E2)
- Francisella tularensis subsp. tularensis (strain FSC 198): aroQ (Q14IY5)
- Francisella tularensis subsp. tularensis (strain SCHU S4 / Schu 4): aroQ (Q5NHI3)
- Francisella tularensis subsp. tularensis (strain WY96-3418): aroQ (A4IZE9)
- Fusarium vanettenii (strain ATCC MYA-4622 / CBS 123669 / FGSC 9596 / NRRL 45880 / 77-13-4) (Fusarium solani subsp. pisi): qutE1 (C7ZKL6), qutE2 (C7Z622), NECHADRAFT_47780 (C7YZ74)
- Fusobacterium nucleatum subsp. nucleatum (strain ATCC 25586 / DSM 15643 / BCRC 10681 / CIP 101130 / JCM 8532 / KCTC 2640 / LMG 13131 / VPI 4355): aroQ (Q8RH64)
- Gemmatimonas aurantiaca (strain DSM 14586 / JCM 11422 / NBRC 100505 / T-27): aroQ (C1A4E4)
- Geobacillus kaustophilus (strain HTA426): aroD (Q5KY94)
- Geobacillus sp. (strain WCH70): aroD (C5D2V7)
- Geobacillus thermodenitrificans (strain NG80-2): aroD (A4IPP2)
- Geobacter metallireducens (strain ATCC 53774 / DSM 7210 / GS-15): aroQ (Q39X01)
- Geobacter sulfurreducens (strain ATCC 51573 / DSM 12127 / PCA): aroQ (Q74BL9)
- Geotalea daltonii (strain DSM 22248 / JCM 15807 / FRC-32) (Geobacter daltonii): aroQ (B9M3I1)
- Geotalea uraniireducens (strain Rf4) (Geobacter uraniireducens): aroQ (A5GF08)
- Glaesserella parasuis serovar 5 (strain SH0165) (Haemophilus parasuis): aroQ (B8F6C8)
- Gloeobacter violaceus (strain ATCC 29082 / PCC 7421): aroQ (Q7NHU3)
- Gloeothece citriformis (strain PCC 7424) (Cyanothece sp. (strain PCC 7424)): aroQ (B7KFE6)
- Haemophilus ducreyi (strain 35000HP / ATCC 700724): aroQ (Q7VNC2)
- Haemophilus influenzae (strain 86-028NP): aroQ (Q4QLT8)
- Haemophilus influenzae (strain ATCC 51907 / DSM 11121 / KW20 / Rd): aroQ (P43878)
- Haemophilus influenzae (strain PittEE): aroQ (A5UDA0)
- Haemophilus influenzae (strain PittGG): aroQ (A5UIB2)
- Hahella chejuensis (strain KCTC 2396): aroQ (Q2S9M0)
- Halalkalibacterium halodurans (strain ATCC BAA-125 / DSM 18197 / FERM 7344 / JCM 9153 / C-125) (Bacillus halodurans): aroQ (Q9K949)
- Haloarcula marismortui (strain ATCC 43049 / DSM 3752 / JCM 8966 / VKM B-1809) (Halobacterium marismortui): aroD (Q5V145)
- Halobacterium salinarum (strain ATCC 29341 / DSM 671 / R1): aroD (B0R338)
- Halobacterium salinarum (strain ATCC 700922 / JCM 11081 / NRC-1) (Halobacterium halobium): aroD (Q9HSB4)
- Haloquadratum walsbyi (strain DSM 16790 / HBSQ001): aroD (Q18DY7)
- Halorhodospira halophila (strain DSM 244 / SL1) (Ectothiorhodospira halophila (strain DSM 244 / SL1)): aroQ (A1WZI8)
- Halothermothrix orenii (strain H 168 / OCM 544 / DSM 9562): aroQ (B8D2E3)
- Helicobacter acinonychis (strain Sheeba): aroQ (Q17WS3)
- Helicobacter hepaticus (strain ATCC 51449 / 3B1): aroQ (Q7VHM1)
- Helicobacter pylori (strain ATCC 700392 / 26695) (Campylobacter pylori): aroQ (Q48255)
- Helicobacter pylori (strain DSM 105292 / G27): aroQ (B5Z6F6)
- Helicobacter pylori (strain HPAG1): aroQ (Q1CU96)
- Helicobacter pylori (strain J99 / ATCC 700824) (Campylobacter pylori J99): aroQ (Q9ZM37)
- Helicobacter pylori (strain P12): aroQ (B6JKY5)
- Helicobacter pylori (strain Shi470): aroQ (B2USP3)
- Herminiimonas arsenicoxydans: aroQ (A4G8P1)
- Herpetosiphon aurantiacus (strain ATCC 23779 / DSM 785 / 114-95): aroQ (A9B3N9)
- Histophilus somni (strain 129Pt) (Haemophilus somnus): aroQ (Q0I1Y1)
- Histophilus somni (strain 2336) (Haemophilus somnus): aroQ (B0UV80)
- Histoplasma mississippiense (Darling's disease fungus): HCAG_06699 (A6R8Q8)
- Hydrogenobaculum sp. (strain Y04AAS1): aroD (B4U701)
- Hydrogenovibrio crunogenus (strain DSM 25203 / XCL-2) (Thiomicrospira crunogena): aroQ (Q31II2)
- Hyphomonas neptunium (strain ATCC 15444): aroQ (Q0C000)
- Idiomarina loihiensis (strain ATCC BAA-735 / DSM 15497 / L2-TR): aroQ (Q5QVU2)
- Ignicoccus hospitalis (strain KIN4/I / DSM 18386 / JCM 14125): aroD (A8A962)
- Jannaschia sp. (strain CCS1): aroQ (Q28PZ5)
- Janthinobacterium sp. (strain Marseille) (Minibacterium massiliensis): aroQ (A6T2B3)
- Kineococcus radiotolerans (strain ATCC BAA-149 / DSM 14245 / SRS30216): aroQ (A6W6P9)
- Klebsiella pneumoniae subsp. pneumoniae (strain ATCC 700721 / MGH 78578): aroD (A6T4L2)
- Klebsiella variicola (strain 342) (Klebsiella pneumoniae): aroD (B5Y1W9), aroQ (B5XNE4)
- Kluyveromyces lactis (strain ATCC 8585 / CBS 2359 / DSM 70799 / NBRC 1267 / NRRL Y-1140 / WM37) (Yeast) (Candida sphaerica): ARO1 (Q6CJC4)
- Komagataella phaffii (strain GS115 / ATCC 20864) (Yeast) (Pichia pastoris): ARO1 (C4R4R8)
- Laccaria bicolor (strain S238N-H82 / ATCC MYA-4686) (Bicoloured deceiver) (Laccaria laccata var. bicolor): LACBIDRAFT_233717 (B0D6H2)
- Lachancea thermotolerans (strain ATCC 56472 / CBS 6340 / NRRL Y-8284) (Yeast) (Kluyveromyces thermotolerans): ARO1 (C5DN02)
- Lachnoclostridium phytofermentans (strain ATCC 700394 / DSM 18823 / ISDg) (Clostridium phytofermentans): aroQ (A9KMD8)
- Lachnospira eligens (strain ATCC 27750 / DSM 3376 / VPI C15-48 / C15-B4) (Eubacterium eligens): aroQ (C4Z158)
- Lactiplantibacillus plantarum (strain ATCC BAA-793 / NCIMB 8826 / WCFS1) (Lactobacillus plantarum): aroD (Q88SD8)
- Lactococcus lactis subsp. cremoris (strain MG1363): aroD (A2RJD1)
- Lactococcus lactis subsp. cremoris (strain SK11): aroD (Q02XM4)
- Lactococcus lactis subsp. lactis (strain IL1403) (Streptococcus lactis): aroD (Q9CF39)
- Laribacter hongkongensis (strain HLHK9): aroQ (C1DCV6)
- Latilactobacillus sakei subsp. sakei (strain 23K) (Lactobacillus sakei subsp. sakei): aroD (Q38X91)
- Legionella pneumophila (strain Corby): aroQ (A5IHD0)
- Legionella pneumophila (strain Lens): aroQ (Q5WZ76)
- Legionella pneumophila (strain Paris): aroQ (Q5X7S5)
- Legionella pneumophila subsp. pneumophila (strain Philadelphia 1 / ATCC 33152 / DSM 7513): aroQ (Q5ZYA8)
- Leptothrix cholodnii (strain ATCC 51168 / LMG 8142 / SP-6) (Leptothrix discophora (strain SP-6)): aroQ (B1XX46)
- Listeria innocua serovar 6a (strain ATCC BAA-680 / CLIP 11262): aroD (Q92EG6)
- Listeria monocytogenes serotype 4a (strain HCC23): aroD (B8DCI1)
- Listeria monocytogenes serotype 4b (strain CLIP80459): aroD (C1L005)
- Listeria monocytogenes serotype 4b (strain F2365): aroD (Q723F8)
- Listeria monocytogenes serovar 1/2a (strain ATCC BAA-679 / EGD-e): aroD (Q8Y9N4)
- Listeria welshimeri serovar 6b (strain ATCC 35897 / DSM 20650 / CCUG 15529 / CIP 8149 / NCTC 11857 / SLCC 5334 / V8): aroD (A0AFU8)
- Lodderomyces elongisporus (strain ATCC 11503 / CBS 2605 / JCM 1781 / NBRC 1676 / NRRL YB-4239) (Yeast) (Saccharomyces elongisporus): ARO1-1 (A5H2Q8), ARO1-2 (A5H2P4)

This is EC 4.2.1.10, 3-dehydroquinate dehydratase.
Class: Lyases (EC 4.-.-.-) > Carbon-oxygen lyases (EC 4.2.-.-) > Hydro-lyases (EC 4.2.1.-) (part 1 of 2)
